Targeting AMPK for cancer prevention and treatment
Targeting AMPK for cancer prevention and treatment. Weidong Li, et al. Oncotarget. 2015 Apr 10;6(10):7365-7378. PMC4480686, F1

NSAIDs, Natural products, TCM and metformin can all activate AMPK. AMPK negatively regulates the mTOR signal pathway, resulting in inhibition of cancer proliferation and growth. Activated AMPK negatively regulates COX-2, a pro-inflammatory enzyme associated with tumorigenesis. AMPK can induce phosphorylation of tumor suppressor p53, resulting in cell cycle arrest. Activation of AMPK can also induce phosphorylation of ACC influencing lipid metabolism. Interactions leading to activation of molecular targets are indicated by arrows; those inhibited are indicated by a bar. Activation of AMPK can modulate multiple pathways leading to anticancer activities. TCM=Traditional Chinese Medicine; NSAIDs=Non-steroidal anti-inflammatory drugs.
